iCstr1054FB23 (BioModels MODEL2304270001): Purine metabolism
Organism: Corynebacterium striatum
53 reactions and 49 genes.

1. Adenylate kinase, EC 2.7.4.3
   AMP + ATP <-> 2 ADP  (default)
   Genes: I6I11_11640

2. Adenylate cyclase, EC 4.6.1.1
   ATP -> CAMP + Diphosphate  (default)
   Genes: I6I11_08275 or I6I11_09375 or I6I11_10485

3. 3',5'-cyclic-nucleotide phosphodiesterase, EC 3.1.4.17, 3.1.4.53
   CAMP + H2O -> AMP + H+  (default)

4. Allantoate amidinohydrolase  reversible, EC 3.5.3.4
   Allantoate + H2O <-> (-)-Ureidoglycolate + Urea  (default)

5. Ap4A hydrolase, EC 3.6.1.41
   P1,P4-Bis(5'-adenosyl) tetraphosphate + H2O -> 2 ADP + 2 H+  (default)
   Genes: I6I11_03260

6. Deoxyadenylate kinase, EC 2.7.4.11, 2.7.4.13, 2.7.4.3
   ATP + DAMP <-> ADP + DADP  (default)

7. Nucleoside-diphosphate kinase (ATP:dADP), EC 2.7.4.6
   ATP + DADP <-> ADP + DATP  (default)
   Genes: I6I11_05815

8. Glutamine phosphoribosyldiphosphate amidotransferase, EC 2.4.2.14
   L-Glutamine + H2O + 5-Phospho-alpha-D-ribose 1-diphosphate -> L-Glutamate + Diphosphate + 5-Phospho-beta-D-ribosylamine  (default)
   Genes: I6I11_06685

9. Phosphoribosylglycinamide synthase, EC 6.3.4.13
   ATP + Glycine + 5-Phospho-beta-D-ribosylamine <-> ADP + N1-(5-Phospho-D-ribosyl)glycinamide + H+ + Phosphate  (default)
   Genes: I6I11_06755

10. Phosphoribosylglycinamide formyltransferase, EC 2.1.2.2
   10-Formyltetrahydrofolate + N1-(5-Phospho-D-ribosyl)glycinamide <-> N2-Formyl-N1-(5-phospho-D-ribosyl)glycinamide + H+ + 5,6,7,8-Tetrahydrofolate  (default)
   Genes: I6I11_07240 or I6I11_13645

11. Phosphoribosylaminoimidazolecarboxamide formyltransferase, EC 2.1.2.3
   10-Formyltetrahydrofolate + 5-Amino-1-(5-Phospho-D-ribosyl)imidazole-4-carboxamide <-> 5-Formamido-1-(5-phospho-D-ribosyl)imidazole-4-carboxamide + 5,6,7,8-Tetrahydrofolate  (default)
   Genes: I6I11_13650

12. IMP cyclohydrolase, EC 2.1.2.3, 3.5.4.10
   H2O + IMP <-> 5-Formamido-1-(5-phospho-D-ribosyl)imidazole-4-carboxamide  (default)
   Genes: I6I11_13650

13. GAR transformylase-T, EC 2.1.2.-
   ATP + Formate + N1-(5-Phospho-D-ribosyl)glycinamide -> ADP + N2-Formyl-N1-(5-phospho-D-ribosyl)glycinamide + H+ + Phosphate  (default)
   Genes: I6I11_07240

14. GTP diphosphokinase, EC 2.7.6.5
   ATP + GTP -> AMP + Guanosine 3'-diphosphate 5'-triphosphate  (default)
   Genes: I6I11_03175

15. Inosine hydrolase, EC 3.2.2.1, 3.2.2.2, 3.2.2.8
   H2O + Inosine -> Hypoxanthine + D-Ribose  (default)
   Genes: I6I11_02305 or I6I11_03450

16. Hypoxanthine dehydrogenase, EC 1.17.1.4
   H2O + Hypoxanthine + NAD+ -> H+ + NADH + Xanthine  (default)

17. Xanthine phosphoribosyltransferase, EC 2.4.2.22, 2.4.2.8
   5-Phospho-alpha-D-ribose 1-diphosphate + Xanthine -> Diphosphate + Xanthosine 5'-phosphate  (default)
   Genes: I6I11_07025 or I6I11_09600

18. GMP synthase, EC 6.3.5.2
   ATP + L-Glutamine + H2O + Xanthosine 5'-phosphate -> AMP + L-Glutamate + GMP + 2 H+ + Diphosphate  (default)
   Genes: I6I11_11875

19. Guanylate kinase (GMP:ATP), EC 2.7.4.8
   ATP + GMP <-> ADP + GDP  (default)
   Genes: I6I11_02100

20. 5'-nucleotidase (GMP), EC 3.1.3.5
   GMP + H2O -> Guanosine + Phosphate  (default)
   Genes: I6I11_05130

21. Ribosylpyrimidine nucleosidase, EC 3.2.2.1, 3.2.2.8
   Guanosine + H2O -> Guanine + D-Ribose  (default)
   Genes: I6I11_03450

22. Guanine phosphoribosyltransferase, EC 2.4.2.22, 2.4.2.7, 2.4.2.8
   Guanine + 5-Phospho-alpha-D-ribose 1-diphosphate -> GMP + Diphosphate  (default)
   Genes: I6I11_07025 or I6I11_09600

23. Hypoxanthine phosphoribosyltransferase (Hypoxanthine), EC 2.4.2.8
   Hypoxanthine + 5-Phospho-alpha-D-ribose 1-diphosphate -> IMP + Diphosphate  (default)
   Genes: I6I11_07025 or I6I11_09600

24. Adenylosuccinate synthase, EC 6.3.4.4
   L-Aspartate + GTP + IMP -> N6-(1,2-Dicarboxyethyl)-AMP + GDP + 2 H+ + Phosphate  (default)
   Genes: I6I11_07250

25. Adenylsuccinate lyase, EC 4.3.2.2
   N6-(1,2-Dicarboxyethyl)-AMP <-> AMP + Fumarate  (default)
   Genes: I6I11_06750

26. Adenylosuccinate lyase, EC 4.3.2.2
   (S)-2-[5-Amino-1-(5-phospho-D-ribosyl)imidazole-4-carboxamido]succinate <-> 5-Amino-1-(5-Phospho-D-ribosyl)imidazole-4-carboxamide + Fumarate  (default)
   Genes: I6I11_06750

27. IMP dehydrogenase, EC 1.1.1.205
   H2O + IMP + NAD+ -> H+ + NADH + Xanthosine 5'-phosphate  (default)
   Genes: I6I11_01855 or (I6I11_11855 and I6I11_11860)

28. Nucleoside-diphosphate kinase (ATP:GDP), EC 2.7.4.6
   ATP + GDP <-> ADP + GTP  (default)
   Genes: I6I11_05815

29. 5'-nucleotidase (AMP), EC 3.1.3.5
   AMP + H2O -> Adenosine + Phosphate  (default)
   Genes: I6I11_05130

30. Adenosine hydrolase, EC 3.2.2.1, 3.2.2.7, 3.2.2.8
   Adenosine + H2O -> Adenine + D-Ribose  (default)
   Genes: I6I11_03450

31. Adenine phosphoribosyltransferase, EC 2.4.2.7, 2.4.2.8
   Adenine + 5-Phospho-alpha-D-ribose 1-diphosphate -> AMP + Diphosphate  (default)
   Genes: I6I11_03180

32. Nucleoside-triphosphatase (ATP), EC 3.6.1.15, 3.6.1.3, 3.6.1.5, 3.6.1.8, 3.6.3.1, 3.6.3.10, 3.6.3.11, 3.6.3.12, 3.6.3.14, 3.6.3.15, 3.6.3.16, 3.6.3.17, 3.6.3.18, 3.6.3.19, 3.6.3.2, 3.6.3.20, 3.6.3.21, 3.6.3.22, 3.6.3.23, 3.6.3.24, 3.6.3.25, 3.6.3.26, 3.6.3.27, 3.6.3.28, 3.6.3.29, 3.6.3.3, 3.6.3.30, 3.6.3.31, 3.6.3.32, 3.6.3.33, 3.6.3.34, 3.6.3.35, 3.6.3.36, 3.6.3.37, 3.6.3.38, 3.6.3.39, 3.6.3.4, 3.6.3.40, 3.6.3.41, 3.6.3.42, 3.6.3.43, 3.6.3.44, 3.6.3.46, 3.6.3.47, 3.6.3.48, 3.6.3.49, 3.6.3.5, 3.6.3.50, 3.6.3.51, 3.6.3.52, 3.6.3.53, 3.6.3.54, 3.6.3.6, 3.6.3.7, 3.6.3.8, 3.6.3.9, 3.6.4.1, 3.6.4.10, 3.6.4.11, 3.6.4.12, 3.6.4.13, 3.6.4.2, 3.6.4.3, 3.6.4.4, 3.6.4.5, 3.6.4.6, 3.6.4.7, 3.6.4.8, 3.6.4.9
   ATP + H2O -> ADP + H+ + Phosphate  (default)
   Genes: I6I11_07370 or I6I11_13050

33. Nucleoside-triphosphatase (ITP), EC 3.6.1.-, 3.6.1.5
   H2O + ITP -> H+ + IDP + Phosphate  (default)
   Genes: I6I11_13050

34. Nucleoside-triphosphatase (GTP), EC 3.6.1.15, 3.6.1.5, 3.6.5.1, 3.6.5.2, 3.6.5.3, 3.6.5.4, 3.6.5.5, 3.6.5.6
   GTP + H2O -> GDP + H+ + Phosphate  (default)
   Genes: I6I11_11395 or I6I11_13050 or I6I11_00785 or I6I11_00830 or I6I11_00910 or I6I11_03790 or (I6I11_11400 and I6I11_00415)

35. Nucleoside triphosphate pyrophosphorylase (ditp), EC 3.6.1.-, 3.6.1.66
   DITP(4-) + H2O -> DIMP C10H12N4O7P + H+ + Diphosphate  (default)
   Genes: I6I11_06310

36. Nucleoside triphosphate pyrophosphorylase (xtp), EC 3.6.1.-, 3.6.1.66
   H2O + XTP -> H+ + Diphosphate + Xanthosine 5'-phosphate  (default)
   Genes: I6I11_06310

37. Nucleoside triphosphate pyrophosphorylase (gtp), EC 3.6.1.-, 3.6.1.8, 3.6.1.9
   GTP + H2O -> GMP + H+ + Diphosphate  (default)
   Genes: I6I11_00560

38. Nucleoside triphosphate pyrophosphorylase (atp), EC 3.6.1.8, 3.6.1.9
   ATP + H2O -> AMP + H+ + Diphosphate  (default)
   Genes: I6I11_00560

39. Nucleoside triphosphate pyrophosphorylase (itp), EC 3.6.1.-, 3.6.1.8, 3.6.1.9
   H2O + ITP -> H+ + IMP + Diphosphate  (default)
   Genes: I6I11_06310

40. Guanosine-3',5'-bis(diphosphate) 3'-diphosphatase, EC 3.1.7.2
   H2O + Guanosine 3',5'-bis(diphosphate) -> GDP + Diphosphate + H+  (default)
   Genes: I6I11_01955

41. Phosphoribosylaminoimidazolesuccinocarboxamide synthase, EC 6.3.2.6
   5-amino-1-(5-phospho-D-ribosyl)imidazole-4-carboxylate + L-Aspartate + ATP -> (S)-2-[5-Amino-1-(5-phospho-D-ribosyl)imidazole-4-carboxamido]succinate + ADP + 2 H+ + Phosphate  (default)
   Genes: I6I11_06745

42. Ribonucleoside-diphosphate reductase (ADP), EC 1.17.4.1
   ADP + Reduced thioredoxin -> DADP + H2O + Oxidized thioredoxin  (default)
   Genes: I6I11_08370 or I6I11_09110 or I6I11_05910 or I6I11_05920 or I6I11_06395 or (I6I11_05920 and I6I11_06390) or (I6I11_06380 and I6I11_06390)

43. Ribonucleoside-diphosphate reductase (GDP), EC 1.17.4.1
   GDP + Reduced thioredoxin -> DGDP + H2O + Oxidized thioredoxin  (default)
   Genes: I6I11_08370 or I6I11_09110 or I6I11_05910 or I6I11_06395 or (I6I11_05920 and I6I11_06390) or (I6I11_06380 and I6I11_06390)

44. Deoxyguanylate kinase (dGMP:ATP), EC 2.7.4.12, 2.7.4.13, 2.7.4.8
   ATP + DGMP <-> ADP + DGDP  (default)
   Genes: I6I11_02100

45. Nucleoside-diphosphate kinase (ATP:dGDP), EC 2.7.4.6
   ATP + DGDP <-> ADP + DGTP  (default)
   Genes: I6I11_05815

46. Nucleoside triphosphate pyrophosphorylase (dgtp), EC 3.6.1.-, 3.6.1.19, 3.6.1.9
   DGTP + H2O -> DGMP + H+ + Diphosphate  (default)
   Genes: I6I11_00560

47. Nucleoside triphosphate tripolyhydrolase, EC 3.1.5.1
   DGTP + H2O -> Deoxyguanosine + Inorganic triphosphate  (default)
   Genes: I6I11_05355

48. Ribonucleoside triphosphate reductase  ATP, EC 1.17.4.2
   ATP + Reduced thioredoxin -> DATP + H2O + Oxidized thioredoxin  (default)
   Genes: I6I11_11380 or I6I11_06395

49. Ribonucleoside triphosphate reductase  GTP, EC 1.17.4.2
   GTP + Reduced thioredoxin -> DGTP + H2O + Oxidized thioredoxin  (default)
   Genes: I6I11_11380 or I6I11_06395

50. Sulfate adenylyltransferase, EC 2.7.7.4
   ATP + H+ + Sulfate -> Adenosine 5'-phosphosulfate + Diphosphate  (default)
   Genes: I6I11_07420 and I6I11_07425

51. Adenylyl-sulfate kinase, EC 2.7.1.25
   Adenosine 5'-phosphosulfate + ATP -> ADP + H+ + 3'-Phosphoadenylyl sulfate  (default)
   Genes: I6I11_07420

52. Xanthosine hydrolase, EC 3.2.2.1
   H2O + Xanthosine -> D-Ribose + Xanthine  (default)
   Genes: I6I11_03450

53. ATP maintenance requirement, EC 3.6.1.15, 3.6.1.3, 3.6.1.5, 3.6.1.8, 3.6.3.1, 3.6.3.10, 3.6.3.11, 3.6.3.12, 3.6.3.14, 3.6.3.15, 3.6.3.16, 3.6.3.17, 3.6.3.18, 3.6.3.19, 3.6.3.2, 3.6.3.20, 3.6.3.21, 3.6.3.22, 3.6.3.23, 3.6.3.24, 3.6.3.25, 3.6.3.26, 3.6.3.27, 3.6.3.28, 3.6.3.29, 3.6.3.3, 3.6.3.30, 3.6.3.31, 3.6.3.32, 3.6.3.33, 3.6.3.34, 3.6.3.35, 3.6.3.36, 3.6.3.37, 3.6.3.38, 3.6.3.39, 3.6.3.4, 3.6.3.40, 3.6.3.41, 3.6.3.42, 3.6.3.43, 3.6.3.44, 3.6.3.46, 3.6.3.47, 3.6.3.48, 3.6.3.49, 3.6.3.5, 3.6.3.50, 3.6.3.51, 3.6.3.52, 3.6.3.53, 3.6.3.54, 3.6.3.6, 3.6.3.7, 3.6.3.8, 3.6.3.9, 3.6.4.1, 3.6.4.10, 3.6.4.11, 3.6.4.12, 3.6.4.13, 3.6.4.2, 3.6.4.3, 3.6.4.4, 3.6.4.5, 3.6.4.6, 3.6.4.7, 3.6.4.8, 3.6.4.9
   ATP + H2O -> ADP + H+ + Phosphate  (default)

Genes: I6I11_11640, I6I11_08275, I6I11_09375, I6I11_10485, I6I11_03450, I6I11_03180, I6I11_07420, I6I11_06750, I6I11_07250, I6I11_13650, I6I11_03260, I6I11_02100, I6I11_07240, I6I11_13645, I6I11_06685, I6I11_11875, I6I11_03175, I6I11_07025, I6I11_09600, I6I11_01855, I6I11_11855, I6I11_11860, I6I11_02305, I6I11_05815, I6I11_05130, I6I11_07370, I6I11_13050, I6I11_11395, I6I11_00785, I6I11_00830, I6I11_00910, I6I11_03790, I6I11_11400, I6I11_00415, I6I11_00560, I6I11_06310, I6I11_05355, I6I11_01955, I6I11_06755, I6I11_06745, I6I11_08370, I6I11_09110, I6I11_05910, I6I11_05920, I6I11_06395, I6I11_06390, I6I11_06380, I6I11_11380, I6I11_07425